Isobutyryl-CoA dehydrogenase, mitochondrial (gene ACAD8, UniProt Q0NXR6, BMDBP00894)

Organism: Bos taurus
Type: enzyme
EC: 1.3.8.5
General function: Lipid transport and metabolism
Specific function: Has very high activity toward isobutyryl-CoA. Is an isobutyryl-CoA dehydrogenase that functions in valine catabolism (By similarity).

Reactions
Isobutyryl-CoA + electron-transfer flavoprotein => Methacrylyl-CoA + Reduced electron-transfer flavoprotein

Pathways
Amino-acid degradation; L-valine degradation

Associated metabolites
Methacrylyl-CoA; Isobutyryl-CoA; FAD